Pathway figure: Schematic model for polypeptides-gold nanoparticles targeting c-Myc and inhibiting malignant tumor progression
Paper: Blocking interplay between TERT and c-Myc: a new therapeutic strategy for BRAFV600E/pTERT double mutated tumors. Jing Wei, et al. Int J Biol Sci. 2025;21(11). PMC12374824, F8

Caption: A schematic model for polypeptides-gold nanoparticles targeting c-Myc and inhibiting malignant tumor progression. In BRAF and TERT dual-mutant tumors, BRAF can phosphorylate ERK to transcriptionally activate TERT by promoting Sp1 phosphorylation or GABP complex formation. Additionally, the transcription factor c-Myc protein is stabilized in three ways. Firstly, c-Myc can transcriptionally active BRAF to trigger hyperactivated ERK signaling which in turn phosphorylate Ser62 to stabilize c-Myc. Secondly, TERT which is transcribed by c-Myc can tightly combine with pS62-c-Myc, protecting c-Myc from degradation through inhibiting dephosphorylation at Ser62 by PP2A. Therefore, BRAF can also be indirectly positively regulated by TERT. Thirdly, c-Myc can negatively regulate the transcription of PP2Ac to suppress the activity of PP2A, preventing c-Myc ubiquitination degradation pathway. Conclusively, there are positive feedback loops between BRAF, TERT and c-Myc in cancer cells for enhancing c-Myc stabilization in cascade. The exogenous polypeptides-gold nanoparticles are designed to compete with pS62-c-Myc on targeted binding with TERT, and polypeptides-gold nanoparticles possess potent anticancer ability through speeding c-Myc degradation and breaking c-Myc related feedback loops in BRAF and TERT dual-mutant tumor cells
